Organism: Lactobacillus acidophilus (strain ATCC 700396 / NCK56 / N2 / NCFM)

Member: N-acetylmuramic acid 6-phosphate etherase, gene murQ (LBA1704), UniProt Q5FIF8, EC 4.2.1.126
  N-acetyl-D-muramate 6-phosphate + H2O = N-acetyl-D-glucosamine 6-phosphate + (R)-lactate [RHEA:26410]
  Function: Specifically catalyzes the cleavage of the D-lactyl ether substituent of MurNAc 6-phosphate, producing GlcNAc 6-phosphate and D-lactate.
  Evidence for the pathway: by sequence model

Pathway: N-acetylmuramate degradation (amino-sugar metabolism) in Lactobacillus acidophilus (strain ATCC 700396 / NCK56 / N2 / NCFM).
